Schematic diagram of the mechanism by which asiatic acid prevents cardiomyocyte apoptosis
Asiatic Acid Attenuates Myocardial Ischemia/Reperfusion Injury via Akt/GSK-3β/HIF-1α Signaling in Rat H9c2 Cardiomyocytes. Xiang Huang, et al. Molecules. 2016 Sep;21(9):1248. PMC6273770, F6

A schematic diagram of the mechanism by which asiatic acid prevents cardiomyocyte apoptosis. Ischemia/reperfusion induces mitochondrial dysfunction and triggers cardiomyocyte apoptosis. Asiatic acid activates the Akt/GSK-3β signal pathway and increases HIF-1α levels, thus suppressing the mitochondrial-mediated apoptosis.

Candidate Homo sapiens genes, from OCR of the figure and alias matching: MMP1, MMP2, MMP3, MMP7, MMP8, MMP9, MMP10, MMP11, MMP12, MMP13, MMP14, MMP15, MMP16, MMP17, MMP19, MMP20, MMP21, MMP23B, MMP24, MMP25, MMP26, MMP27, MMP28, AKT1, AKT2, AKT3, GSK3B, CASP1, CASP2, CASP4, CASP5, CASP6, CASP8, CASP9, CASP10, CASP12, CASP14, CASP3, CASP7, BAX, BCL2, HIF1A
